Class: enzyme

Ligands:
- AZ3146 (inhibitor, inhibition, selective; pIC50 7.5; human; PMID 20624899)
- BAY1217389 (inhibitor, inhibition; pIC50 8.0; human; PMID 26832791)
- BOS172722 (inhibitor, inhibition; pKi 10.0; human; PMID 30199249)
- BOS172722 (inhibitor, inhibition; pIC50 8.0; human; PMID 30199249)
- GNE-7915 (inhibitor, inhibition; pKi 7.3; human; PMID 24354345)
- MPI-0479605 (inhibitor, inhibition, selective; pIC50 8.7; human; PMID 21980130)
- MPS1-IN-1 (inhibitor, inhibition, selective; pIC50 6.4; human; PMID 20383151)
- NMS-P715 (inhibitor, inhibition, selective; pIC50 6.7; human; PMID 21723120)
- Ro3280 (inhibitor, inhibition; pKd 7.3; human; PMID 22172702)
- compound 20 [PMID: 30998356] (inhibitor, inhibition; pIC50 9.1; human; PMID 30998356)
- compound 27f [PMID: 25625617] (inhibitor, inhibition, selective; pIC50 8.6; human; PMID 25625617)
- compound 34h [PMID: 27055065] (inhibitor, inhibition; pIC50 8.0-8.3; human; PMID 27055065)
- empesertib (inhibitor, inhibition, selective; pIC50 8.0; human; PMID 26832791)
- luvixasertib (inhibitor, inhibition; pIC50 8.8; human; PMID 27437075)

Target: TTK protein kinase
Family: TTK family
Genes: human TTK; mouse Ttk; rat Ttk